Xylan degradation in Drechslerella dactyloides (Nematode-trapping fungus) (Arthrobotrys dactyloides)

Class: Glycan degradation

Member: Endo-1,4-beta-xylanase Dda_3282, gene Dda_3282, UniProt A0AAD6J2M3, EC 3.2.1.8
  Endohydrolysis of (1->4)-beta-D-xylosidic linkages in xylans.
  Function: Endo-1,4-beta-xylanase involved in the hydrolysis of xylan, a major structural heterogeneous polysaccharide found in plant biomass representing the second most abundant polysaccharide in the biosphere, after cellulose (By similarity). Involved in trapping nematodes (PubMed:39597578).
  Evidence for the pathway: by sequence model
